MNXR186438: reaction in the MetaNetX namespace

Reaction: 2 ACP (MNXM740696) + CPD-18651 (MNXM744213) = Phthiodiolones (MNXM744166) + 2 Tetramethylated-mycocerosyl-MAS (MNXM744220)
Not balanced or not checked.
Compounds:
- ACP (MNXM740696; seedM:cpd11493)
- CPD-18651 (MNXM744213; seedM:cpd36312), C76H144O5*4, charge 0, SMILES [*]CCCCCCCCCCCCCCC[C@H](C[C@@H](CCCC[C@H](C)C(=O)C[*])OC(=O)[C@H](C)C[C@H](C)C[C@H](C)C[C@H](C)CCCCCCCCCCCCC[*])OC(=O)[C@H](C)C[C@H](C)C[C@H](C)C[C@H](C)CCCCCCCCCCCCC[*]
- Phthiodiolones (MNXM744166; seedM:cpd36073), C26H50O3*2, charge 0, SMILES [*]CCCCCCCCCCCCCCC[C@@H](O)C[C@H](O)CCCC[C@H](C)C(=O)C[*]
- Tetramethylated-mycocerosyl-MAS (MNXM744220; seedM:cpd36378), C39H73N3O9PS*3, charge 0, SMILES [*]CCCCCCCCCCCCC[C@@H](C)C[C@@H](C)C[C@@H](C)C[C@@H](C)C(=O)SCCNC(=O)CCNC(=O)[C@H](O)C(C)(C)COP(=O)([O-])OC[C@H]([NH2+][*])C([*])=O

The same reaction in each source database:
- ModelSEED rxn45683: Phthiodiolones + 2 Tetramethylated-mycocerosyl-MAS = 2 ACP + CPD-18651
